Silencing of SPARC represses heterotopic ossification via inhibition of the MAPK signaling pathway
Silencing of SPARC represses heterotopic ossification via inhibition of the MAPK signaling pathway. Qianjun Wang, et al. Biosci Rep. 2019 Nov 29;39(11):BSR20191805. PMC6851515, F7

SPARC promotes the activation of the MAPK signaling pathway to increase the phosphorylation of ERK, JNK, p38, NF-κB and IKKβ, thereby accelerating the occurrence of HO in soft tissues and playing a role in the treatment of HO.

Candidate Homo sapiens genes, from OCR of the figure and alias matching: MAPK1, MAPK3, MAPK9, MAPK10, MAPK8, MAPK13, MAPK12, MAPK11, MAPK14, SPARC
